L-Leucine degradation (PW273431)

Organism: Streptomyces avermitilis
Category: Metabolic

Description:
Leucine degradation is a key metabolic process that converts the essential amino acid leucine into energy and intermediate molecules used in various biosynthetic pathways.This pathway includes several enzymatic steps that ultimately transform leucine into acetyl-CoA and acetoacetate, both of which are crucial for the tricarboxylic acid (TCA) cycle and fatty acid synthesis. These reactions not only contribute to the organism's energy production but also provide necessary building blocks for the synthesis of vital compounds.

Proteins:
Branched-chain-amino-acid aminotransferase; Dihydrolipoamide acetyltransferase component of pyruvate dehydrogenase complex; Acyl-CoA dehydrogenase; Biotin carboxylase

Genes in the diagram:
bkdA

Compounds and other labels in the diagram:
(3S)-hydroxy-3-methylglutaryl-CoA; 3-Methyl-1-hydroxybutyl-ThPP; 3-Methylcrotonyl-CoA; 3-Methylglutaconyl-CoA; Acetoacetic acid; Acetoacetyl-CoA; Acetyl-CoA; Adenosine diphosphate; Adenosine triphosphate; Ammonia; Carbon dioxide; Coenzyme A; Dihydrolipoamide; FAD; Hydrogen carbonate; Hydrogen Ion; Isovaleryl-CoA; L-Leucine; Lipoamide; NAD; NADH; Phosphoric acid; Protein; S-(3-Methylbutanoyl)-dihydrolipoamide-E; Succinic acid; Succinyl-CoA; Thiamine pyrophosphate; Water